MNXR164134: ent-cassadiene hydroxylase

Reaction: ent-cassa-12,15-diene (MNXM1107104) + 3 a reduced flavin (MNXM728238) + 3 O2 (MNXM735438) = 3 an oxidized flavin (MNXM729100) + ent-3beta-hydroxycassa-12,15-dien-2-one (MNXM745664) + 4 H2O (WATER)
Not balanced or not checked.
Compounds:
- ent-cassa-12,15-diene (MNXM1107104; chebi:50060), C20H32, charge 0, SMILES C=CC1=CC[C@@H]2[C@H](CC[C@@H]3C(C)(C)CCC[C@@]23C)[C@@H]1C
- a reduced flavin (MNXM728238; chebi:62787), C12H11N4O2*, charge 0, SMILES [*]N1C2=CC(C)=C(C)C=C2NC2=C1NC(=O)NC2=O
- O2 (MNXM735438; chebi:15379), O2, charge 0, SMILES O=O
- an oxidized flavin (MNXM729100; chebi:60531), C12H8N4O2*, charge -1, SMILES [*]N1C2=CC(C)=C(C)C=C2N=C2C(=O)[N-]C(=O)N=C21
- ent-3beta-hydroxycassa-12,15-dien-2-one (MNXM745664; chebi:138970), C20H30O2, charge 0, SMILES C=CC1=CC[C@@H]2[C@H](CC[C@@H]3C(C)(C)[C@H](O)C(=O)C[C@@]23C)[C@@H]1C
- H2O (WATER; mnx:WATER), H2O, charge 0, SMILES [H]O[H]
EC numbers: 1.14.14.69 (ent-cassadiene hydroxylase)

The same reaction in each source database:
- MetaCyc RXN-18943: ent-cassa-12,15-diene + 3 a reduced [NADPH-hemoprotein reductase] + 3 dioxygen => ent-3beta-hydroxycassa-12,15-dien-2-one + 3 an oxidized [NADPH-hemoprotein reductase] + 4 H2O
- MetaCyc RXN-19373: ent-cassa-12,15-diene + 3 a reduced [NADPH-hemoprotein reductase] + 3 dioxygen => ent-3beta-hydroxycassa-12,15-dien-2-one + 3 an oxidized [NADPH-hemoprotein reductase] + 4 H2O
